RPP21 (ribonuclease P/MRP 21kDa subunit)
Signalling relations curated in SPIKE. Organism: Homo sapiens.

- Interacts with: RPP40 (Y2H) [PMID 15096576, 17145710]